Reduced flavodoxin (cpd12173) in ModelSEED biochemistry

Synonyms: reduced [flavodoxin]

KEGG C02745

Formed in:
- H2O + 2 H+ + 1-Hydroxy-2-methyl-2-butenyl 4-diphosphate + Oxidized flavodoxin <=> 2-C-methyl-D-erythritol2-4-cyclodiphosphate + Reduced flavodoxin (rxn51757)
- CoA + Pyruvate + 2 H+ + Oxidized flavodoxin <=> CO2 + Acetyl-CoA + Reduced flavodoxin (rxn51862)
- H2O + Oxidized flavodoxin + 7-Oxoheptanoyl-ACPs <=> Reduced flavodoxin + 6-carboxyhexanoyl-[ACP] (rxn53396)
Consumed in:
- ATP [inside] + 6 H+ [outside] + N2 [inside] + 6 Reduced flavodoxin [outside] <=> ADP [inside] + Phosphate [outside] + 2 NH3 [outside] + 6 Oxidized flavodoxin [inside] (rxn06875, EC 1.19.6.1)
- H2O + ATP + N2 + 6 Reduced flavodoxin <=> ADP + Phosphate + 2 NH3 + 6 Oxidized flavodoxin (rxn15526, EC 1.19.6.1)
- NADP + H+ + Reduced flavodoxin <=> NADPH + Oxidized flavodoxin (rxn32427, EC 1.18.1.2)
- ATP + 2 H+ + Reduced flavodoxin <=> H2O + dATP + Oxidized flavodoxin (rxn32634)
- GTP + 2 H+ + Reduced flavodoxin <=> H2O + dGTP + Oxidized flavodoxin (rxn32799)
- UTP + 2 H+ + Reduced flavodoxin <=> H2O + dUTP + Oxidized flavodoxin (rxn32887)
- CTP + 2 H+ + Reduced flavodoxin <=> H2O + dCTP + Oxidized flavodoxin (rxn33635)
- 3 O2 + Acyl-[acyl-carrier protein] + 2 Reduced flavodoxin <=> 3 H2O + 2 Oxidized flavodoxin + n-Alkanal + Pimelyl-[acyl-carrier protein] (rxn40022, EC 1.14.15.12)
- 2 S-Adenosyl-L-methionine + Reduced flavodoxin + a menaquinone <=> S-Adenosyl-homocysteine + L-Methionine + 3 H+ + 5'-Deoxyadenosine + Oxidized flavodoxin + an 8-methylmenaquinone (rxn48826)
- 2 S-Adenosyl-L-methionine + Heme + 2 Reduced flavodoxin <=> S-Adenosyl-homocysteine + L-Methionine + 5'-Deoxyadenosine + Fe+2 + 2 Oxidized flavodoxin + anaerobilin (rxn48987)
- 16 H2O + 16 ATP + N2 + 4 Reduced flavodoxin <=> 16 ADP + 16 Phosphate + 2 NH3 + 18 H+ + H2 + 4 Oxidized flavodoxin (rxn49001)
- S-Adenosyl-L-methionine + Reduced flavodoxin + glycyl-[formate C-acetyltransferase] <=> L-Methionine + H+ + 5'-Deoxyadenosine + glycin-2-yl radical-[formate C-acetyltransferase] + semiquinone [flavodoxin] (rxn49265)
- O2 + 1,8-Cineol + Reduced flavodoxin <=> H2O + H+ + Oxidized flavodoxin + 2-endo-hydroxy-1,8-cineole (rxn50110)
- dTDP-4-oxo-2,6-dideoxy-alpha-D-glucose + Reduced flavodoxin <=> H2O + H+ + Oxidized flavodoxin + dTDP-4-oxo-2,3,6-trideoxy-D-glucose (rxn52769)
- 4 O2 + 2 L-Arginine + 3 Reduced flavodoxin <=> 4 H2O + 5 H+ + 2 Citrulline + 2 NO + 3 Oxidized flavodoxin (rxn53300)
- O2 + L-Arginine + Reduced flavodoxin <=> H2O + H+ + Oxidized flavodoxin + L-hydroxyarginine (rxn53301)
- 2 O2 + Reduced flavodoxin + 2 L-hydroxyarginine <=> 2 H2O + 3 H+ + 2 Citrulline + 2 NO + Oxidized flavodoxin (rxn53302)
- 3 O2 + 2 Reduced flavodoxin + a C2-C8-saturated long-chain fatty acyl-[ACP] <=> 3 H2O + 3 H+ + RCHO + 2 Oxidized flavodoxin + 6-carboxyhexanoyl-[ACP] (rxn53371)
- O2 + Reduced flavodoxin + a C2-C8-saturated long-chain fatty acyl-[ACP] <=> H2O + H+ + Oxidized flavodoxin + a (7S)-7-hydroxy-C2-C8-saturated long-chain fatty acyl-[ACP] (rxn53393)
- O2 + Reduced flavodoxin + a (7S)-7-hydroxy-C2-C8-saturated long-chain fatty acyl-[ACP] <=> H2O + H+ + Oxidized flavodoxin + a (7R,8R)-7,8-dihydroxy-C2-C8-saturated long-chain fatty acyl-[ACP] (rxn53394)
- O2 + Reduced flavodoxin + a (7R,8R)-7,8-dihydroxy-C2-C8-saturated long-chain fatty acyl-[ACP] <=> 2 H2O + H+ + RCHO + Oxidized flavodoxin + 7-Oxoheptanoyl-ACPs (rxn53395)
- 2 S-Adenosyl-L-methionine + Reduced flavodoxin + a 2-demethylmenaquinone <=> S-Adenosyl-homocysteine + L-Methionine + 3 H+ + 5'-Deoxyadenosine + Oxidized flavodoxin + a 2-demethyl-8-methylmenaquinone (rxn54343)
- S-Adenosyl-L-methionine + Reduced flavodoxin + glycyl-[protein] <=> L-Methionine + H+ + 5'-Deoxyadenosine + semiquinone [flavodoxin] + glycin-2-yl radical-[protein] (rxn55167)